Organism: Homo sapiens

Regulation collected from pathway and interaction resources:
1. CDK5 (Cyclin-dependent kinase 5) inhibits [this gene product] [REACH, SIGNOR, Sparser, phosphoELM; PMID 15728359, 15980451, 28634551, 29786422]
2. PRKACA (cAMP-dependent protein kinase catalytic subunit alpha) inhibits (majority of sources) or activates [this gene product] [Cui2007, HPRD, HPRD-phos, PhosphoPoint, PhosphoSite, SIGNOR, Wang, iPTMnet, phosphoELM; PMID 12417592, 18669648, 20068231, 16300646]
3. MAPK1 (Mitogen-activated protein kinase 1) activates [this gene product] [HPRD, HPRD-phos, PhosphoPoint, PhosphoSite, REACH, SIGNOR, Wang, iPTMnet, phosphoELM; PMID 15728359, 15980451, 21704645]
4. RIPK3 (Receptor-interacting serine/threonine-protein kinase 3) acts on [this gene product] [PhosphoPoint, SPIKE; PMID 14743216, 17145710]
5. RPS6KB1 (Ribosomal protein S6 kinase beta-1) acts on [this gene product] [HPRD, PhosphoPoint; PMID 9653190]
6. Signalling regulators without a cited paper, each inhibits [this gene product]: CAMK2A [Cui2007, Wang]
7. Phosphorylation at Ser15 by MAPK1 [HPRD, KEA, REACH, SIGNOR; PMID 15728359, 15980451, 21704645]
8. Phosphorylation at Ser17 by CDK5 [KEA, REACH, SIGNOR, Sparser; PMID 15728359, 15980451, 28634551, 29786422]
9. Phosphorylation at Ser94 by PRKACA [HPRD, KEA, SIGNOR; PMID 12417592, 20068231, 16300646]
10. Phosphorylation at Ser100 by PRKACA [HPRD, KEA; PMID 12417592, 18669648, 20068231]
11. Phosphorylation at Ser205 by MAPK1 [KEA, REACH; PMID 15728359, 15980451, 21704645]
12. Binding partners, no direction known: ADRA1B [HPRD, SPIKE; PMID 17464283]; CCKAR [HPRD, SPIKE; PMID 17464283]; CCKBR [HPRD, SPIKE; PMID 17464283]; CHRM3 [HPRD, SPIKE; PMID 17464283]; DCX [HINT, HPRD; PMID 14550532, 17482550]; DRD2 [HINT, HPRD, Lit-BM-17, SPIKE; PMID 10391935, 17464283]; PPP1CA [HINT, HPRD, IntAct, LMPID, Lit-BM-17, SPIKE; PMID 10194355, 20305656, 22321011, 25593058, 25785436, 28330616, 33961781, 15231748, 9275233, 19094064, 26186194]

Intercellular roles and location: intracellular, ion channel, plasma membrane, transporter

Target: PPP1R9B
Identifier: Q96SB3
Protein name: Neurabin-2